Organism: Escherichia coli K-12 MG1655
Source: sRNATarBase 3

Activated targets (3):
- opgE, phosphoethanolamine transferase OpgE: mRNA target
- cusF, copper/silver export system periplasmic binding protein: mRNA target
- cusC, copper/silver export system outer membrane channel: mRNA target

Repressed targets (7):
- yliL: mRNA target
- aroM, protein AroM: mRNA target
- alaE, L-alanine exporter: mRNA target
- tyrA, fused chorismate mutase/prephenate dehydrogenase: mRNA target
- yaiA, protein YaiA: mRNA target
- aroF, 3-deoxy-7-phosphoheptulonate synthase, Tyr-sensitive: mRNA target
- aroL, shikimate kinase 2: mRNA target

Small RNA: mntS
Regulator gene: small protein MntS
